Relations of Homo sapiens CTAGE7P in Comparative Toxicogenomics Database, through Pathway Commons

CTAGE7P is affected by Resveratrol [PMID 23557933]; sodium arsenite [PMID 34032870].